# Glucomannan longer by one mannose unit
KEGG compound C02101

[Properties]
Formula: C6H12O6(C24H40O20)n

[Reactions]
GDP-mannose + Glucomannan <=> GDP + Glucomannan longer by one mannose unit (R03829, EC 2.4.1.32)

[Cross-references]
PubChem: 5184
ChEBI: 17020
